Text mining of the figure suggests these Homo sapiens genes: YAP1, SAV1, MST1, LATS1, LATS2

Caption: Core components of the Hippo pathway in human cells. When the Hippo pathway is ON, MST1/2 and SAV1 in complex phosphorylate LATS1/2 and MOB1/2. Activated LATS1/2 then phosphorylate YAP1 and TAZ, leading to YAP1/TAZ cytoplasmic retention or ubiquitin-mediated proteasomal degradation. On the other hand, when the Hippo pathway is OFF, dephosphorylated YAP1/TAZ translocate into the nucleus, where they bind with TEADs to induce the transcription of downstream target genes involved in cell growth and survival.
Paper: Targeting the Hippo Pathway in Gastric Cancer and Other Malignancies in the Digestive System: From Bench to Bedside. Xiaoli Liu, et al. Biomedicines. 2022 Oct;10(10):2512. PMC9599207, F1
Pathway figure: Targeting the Hippo Pathway in Gastric Cancer and Other Malignancies in the Digestive System: From Bench to Bedside
